Complex: KIF23-RACGAP1 complex
Species: Homo sapiens
Database: CORUM
Description: Centralspindlin, but not its individual components, strongly promotes microtubule bundling in vitro.
Synonyms: Centralspindlin
Functions: cytokinesis; microtubule bundle formation; spindle midzone
Cell line: HeLa cells
Purification: coimmunoprecipitation
Reference: PMID 11782313

Subunits (2):
- RACGAP1 (Rac GTPase activating protein 1): Rac GTPase-activating protein 1; 2 copies
- KIF23 (kinesin family member 23): Kinesin-like protein KIF23; 2 copies
